Organism: Brucella anthropi (strain ATCC 49188 / DSM 6882 / CCUG 24695 / JCM 21032 / LMG 3331 / NBRC 15819 / NCTC 12168 / Alc 37) (Ochrobactrum anthropi)

Sub-pathway: biotin from 7,8-diaminononanoate
Step 1 of 2: ATP-dependent dethiobiotin synthetase BioD, gene bioD (Oant_2821), UniProt A6X2S6, EC 6.3.3.3
  (7R,8S)-7,8-diammoniononanoate + CO2 + ATP = (4R,5S)-dethiobiotin + ADP + phosphate + 3 H(+) [RHEA:15805]
  Cofactors: Mg(2+)
  Location: Cytoplasm
  Evidence for the pathway: by sequence model
Step 2 of 2: Biotin synthase, gene bioB (Oant_2823), UniProt A6X2S8, EC 2.8.1.6
  (4R,5S)-dethiobiotin + (sulfur carrier)-SH + 2 reduced [2Fe-2S]-[ferredoxin] + 2 S-adenosyl-L-methionine = (sulfur carrier)-H + biotin + 2 5'-deoxyadenosine + 2 L-methionine + 2 oxidized [2Fe-2S]-[ferredoxin] [RHEA:22060]
  Cofactors: [4Fe-4S] cluster, [2Fe-2S] cluster
  Function: Catalyzes the conversion of dethiobiotin (DTB) to biotin by the insertion of a sulfur atom into dethiobiotin via a radical-based mechanism.
  Evidence for the pathway: by sequence model

Pathway: biotin biosynthesis (cofactor biosynthesis) in Brucella anthropi (strain ATCC 49188 / DSM 6882 / CCUG 24695 / JCM 21032 / LMG 3331 / NBRC 15819 / NCTC 12168 / Alc 37) (Ochrobactrum anthropi).
